Srebf1: innate immunity interactions
Curated in InnateDB. Organism: Mus musculus.

Cebpa interacts with Srebf1 (physical association; Cebpa dna, Srebf1 dna). chromatin immunoprecipitation assay, fibroblast, embryonic fibroblast cell line, PMID 19811452
Srebf1 interacts with Cebpb (physical association; Srebf1 dna). chromatin immunoprecipitation assay, fibroblast, embryonic fibroblast cell line, PMID 19811452
Srebf1 interacts with Cebpd (physical association; Srebf1 dna). chromatin immunoprecipitation assay, fibroblast, embryonic fibroblast cell line, PMID 19811452
Srebf1 interacts with Hmgb1 (physical association; Hmgb1 dna). far western blotting, hepatocyte, liver, PMID 16040616; coimmunoprecipitation, hepatocyte, liver, PMID 16040616
Srebf1 interacts with Nlrp1a (transcriptional regulation; Srebf1 dna, Nlrp1a dna). chromatin immunoprecipitation assay, macrophage, bone marrow, PMID 21531336
Srebf1 interacts with Sp1 (physical association; Srebf1 dna). chromatin immunoprecipitation assay, macrophage, bone marrow, PMID 21531336
Srebf1 physically associates with Srebf1 (physical association). far western blotting, hepatocyte, liver, PMID 16040616
Srebf1 physically interacts with Hmgb1 (physical interaction; Hmgb1 dna). pull down, PMID 16040616
Stat4 interacts with Srebf1 (transcriptional regulation; Srebf1 dna). chromatin immunoprecipitation array, CD4-positive helper T cell, PMID 19710469